alpha-methylacyl-CoA racemase
Rhea reaction RHEA:12657

Enzyme classification: EC 5.1.99.4, alpha-methylacyl-CoA racemase
Equation: a (2S)-2-methylacyl-CoA = a (2R)-2-methylacyl-CoA
Left side:
- a (2S)-2-methylacyl-CoA [(2S)-2-methylacyl-CoA(4−)]: CHEBI:57314; formula C24H35N7O17P3SR, charge -4; SMILES [1*][C@H](C)C(=O)SCCNC(=O)CCNC(=O)[C@H](O)C(C)(C)COP(=O)([O-])OP(=O)([O-])OC[C@H]1O[C@@H](n2cnc3c(N)ncnc32)[C@H](O)[C@@H]1OP(=O)([O-])[O-]
Right side:
- a (2R)-2-methylacyl-CoA [(2R)-2-methylacyl-CoA(4−)]: CHEBI:57313; formula C24H35N7O17P3SR, charge -4; SMILES [1*][C@@H](C)C(=O)SCCNC(=O)CCNC(=O)[C@H](O)C(C)(C)COP(=O)([O-])OP(=O)([O-])OC[C@H]1O[C@@H](n2cnc3c(N)ncnc32)[C@H](O)[C@@H]1OP(=O)([O-])[O-]
Reaction SMILES (left to right): [1*][C@H](C)C(=O)SCCNC(=O)CCNC(=O)[C@H](O)C(C)(C)COP(=O)([O-])OP(=O)([O-])OC[C@H]1O[C@@H](N2C=NC3=C2N=CN=C3N)[C@H](O)[C@@H]1OP(=O)([O-])[O-]>>[1*][C@@H](C)C(=O)SCCNC(=O)CCNC(=O)[C@H](O)C(C)(C)COP(=O)([O-])OP(=O)([O-])OC[C@H]1O[C@@H](N2C=NC3=C2N=CN=C3N)[C@H](O)[C@@H]1OP(=O)([O-])[O-]
Status: approved, chemically balanced.
Gene Ontology function: GO:0008111 alpha-methylacyl-CoA racemase activity
Cross-references: MetaCyc 5.1.99.4-RXN; KEGG R04729
General form of 3 reaction(s):
- (2S)-2-methyltetradecanoyl-CoA = (2R)-2-methyltetradecanoyl-CoA (RHEA:46724)
- (25S)-3-oxocholest-4-en-26-oyl-CoA = (25R)-3-oxocholest-4-en-26-oyl-CoA (RHEA:63172)
- (2S)-ibuprofenoyl-CoA = (2R)-ibuprofenoyl-CoA (RHEA:63176)

Enzymes curated in Swiss-Prot (4 proteins, 4 organisms):
- Homo sapiens (Human): AMACR, Alpha-methylacyl-CoA racemase (Q9UHK6; physiological direction left-to-right and right-to-left; experimental; PMID:7649182, PMID:11893780)
- Mycobacterium tuberculosis (strain ATCC 25618 / H37Rv): mcr, Alpha-methylacyl-CoA racemase (O06543; experimental; PMID:15632186)
- Rattus norvegicus (Rat): Amacr, Alpha-methylacyl-CoA racemase (P70473; physiological direction left-to-right and right-to-left; experimental; PMID:8020470, PMID:9106621)
- Mus musculus (Mouse): Amacr, Alpha-methylacyl-CoA racemase (O09174; physiological direction left-to-right and right-to-left; by similarity)

Literature: PMID:15632186, PMID:8020470
